EC 7.5.2.6: ABC-type lipid A-core oligosaccharide transporter (BRENDA) (part 1 of 3)

Protein in Escherichia coli: gene msbA [Woebking 2008, Eckford 2008]; studied in [Eckford 2010a, Zou 2009, Schultz 2011a, Weng 2010, Doshi 2013a, Xie 2015]; msbA (P60752) [Syberg 2012, Doshi 2013b, Eckford 2010b, Schultz 2011b, Zhou 1998, Doerrler 2002, Ghanei 2007b, Polissi 1996, Karow 1993, Ho 2018, Schultz 2017]
Reaction and mechanism in Escherichia coli: ATP + H2O + lipopolysaccharide[side 1] = ADP + phosphate + lipopolysaccharide[side 2] (spin labeling and electron paramagnetic resonance spectroscopy are used to systematically explore rearrangements in MsbA structure during the ATP hydrolysis cycle. Spin-label accessibility and local dynamics are determined in liposomes for the nucleotide-free intermediate and the transition state of ATP hydrolysis. The changes in the electron paramagnetic resonance parameters between these two intermediates fit a global pattern consistent with alternating access of the chamber. In the transition state of ATP hydrolysis, spin labels on the cytoplasmic side report increase dynamic restrictions and reduce water accessibility, while those on the extracellular side report increase water penetration) [Zou 2009]
Natural substrates and products in Escherichia coli: ATP + H2O + lipopolysaccharide/in -> ADP + phosphate + lipopolysaccharide/out [Woebking 2008, Syberg 2012, Xie 2015]; MsbA is an essential ABC transporter in Gram-negative bacteria [Woebking 2008]; ATP + H2O + Lipid A/in -> ADP + phosphate + Lipid A/out [Eckford 2008, Eckford 2010a, Doshi 2013a, Xie 2015]; MsbA functions as an ATP-dependent lipid translocase that transports lipid A from the inner to the outer leaflet of the cytoplasmic membrane. MsbA is able to hydrolyze TNP-ATP, albeit at a lower rate than its corresponding ATPase activity [Eckford 2008]; ATP + H2O + lipid A-core oligosaccharide[side 1] -> ADP + phosphate + lipid A-core oligosaccharide[side 2] [Eckford 2010b, Schultz 2011b, Zhou 1998, Doerrler 2002, Ghanei 2007b, Polissi 1996, Karow 1993, Ho 2018, Schultz 2017]
Substrates and products in Escherichia coli: ATP + H2O + Lipid A/in -> ADP + phosphate + Lipid A/out (substrate binding structure, overview) [Eckford 2008]; ATP + H2O + (7-nitrobenz-2-oxa-1,3-diazole)-C12-sphingomyelin/in -> ADP + phosphate + (7-nitrobenz-2-oxa-1,3-diazole)-C12-sphingomyelin/out (bacterial membrane vesicles isolated from Escherichia coli overexpressing MsbA display ATP-dependent translocation of several fluorescently NBD (7-nitrobenz-2-oxa-1,3-diazole)-labelled phospholipid species) [Eckford 2010a]; ATP + H2O + (7-nitrobenz-2-oxa-1,3-diazole)-glucosylceramide/in -> ADP + phosphate + (7-nitrobenz-2-oxa-1,3-diazole)-glucosylceramide/out (bacterial membrane vesicles isolated from Escherichia coli overexpressing MsbA display ATP-dependent translocation of several fluorescently NBD (7-nitrobenz-2-oxa-1,3-diazole)-labelled phospholipid species) [Eckford 2010a]; ATP + H2O + (7-nitrobenz-2-oxa-1,3-diazole)-lactosylceramide/in -> ADP + phosphate + (7-nitrobenz-2-oxa-1,3-diazole)-lactosylceramide/out (bacterial membrane vesicles isolated from Escherichia coli overexpressing MsbA display ATP-dependent translocation of several fluorescently NBD (7-nitrobenz-2-oxa-1,3-diazole)-labelled phospholipid species) [Eckford 2010a]; ATP + H2O + (7-nitrobenz-2-oxa-1,3-diazole)-phosphatidylcholine (16:0, 6:0)/in -> ADP + phosphate + (7-nitrobenz-2-oxa-1,3-diazole)-phosphatidylcholine (16:0, 6:0)/out (bacterial membrane vesicles isolated from Escherichia coli overexpressing MsbA display ATP-dependent translocation of several fluorescently NBD (7-nitrobenz-2-oxa-1,3-diazole)-labelled phospholipid species) [Eckford 2010a]; ATP + H2O + (7-nitrobenz-2-oxa-1,3-diazole)-phosphatidylethanolamine (16:0, 6:0)/in -> ADP + phosphate + (7-nitrobenz-2-oxa-1,3-diazole)-phosphatidylethanolamine (16:0, 6:0)/out (bacterial membrane vesicles isolated from Escherichia coli overexpressing MsbA display ATP-dependent translocation of several fluorescently NBD (7-nitrobenz-2-oxa-1,3-diazole)-labelled phospholipid species. Translocation of (7-nitrobenz-2-oxa-1,3-diazole)-phosphatidylethanolamine is inhibited by the presence of the putative physiological substrate lipid A) [Eckford 2010a]; ATP + H2O + (7-nitrobenz-2-oxa-1,3-diazole)-phosphatidylethanolamine (18:1)/in -> ADP + phosphate + (7-nitrobenz-2-oxa-1,3-diazole)-phosphatidylethanolamine (18:1)/out (bacterial membrane vesicles isolated from Escherichia coli overexpressing MsbA display ATP-dependent translocation of several fluorescently NBD (7-nitrobenz-2-oxa-1,3-diazole)-labelled phospholipid species. Translocation of (7-nitrobenz-2-oxa-1,3-diazole)-phosphatidylethanolamine is inhibited by the presence of the putative physiological substrate lipid A) [Eckford 2010a]
Substrates and products in Escherichia coli: ATP + H2O + (7-nitrobenz-2-oxa-1,3-diazole)-phosphatidylglycerol (16:0, 6:0)/in -> ADP + phosphate + (7-nitrobenz-2-oxa-1,3-diazole)-phosphatidylglycerol (16:0, 6:0)/out (bacterial membrane vesicles isolated from Escherichia coli overexpressing MsbA display ATP-dependent translocation of several fluorescently NBD (7-nitrobenz-2-oxa-1,3-diazole)-labelled phospholipid species) [Eckford 2010a]; ATP + H2O + (7-nitrobenz-2-oxa-1,3-diazole)-phosphatidylserine (16:0, 6:0)/in -> ADP + phosphate + (7-nitrobenz-2-oxa-1,3-diazole)-phosphatidylserine (16:0, 6:0)/out (bacterial membrane vesicles isolated from Escherichia coli overexpressing MsbA display ATP-dependent translocation of several fluorescently NBD (7-nitrobenz-2-oxa-1,3-diazole)-labelled phospholipid species) [Eckford 2010a]; ATP + H2O + (7-nitrobenz-2-oxa-1,3-diazole)-phosphatidylserine (18:1)/in -> ADP + phosphate + (7-nitrobenz-2-oxa-1,3-diazole)-phosphatidylserine (18:1)/out (bacterial membrane vesicles isolated from Escherichia coli overexpressing MsbA display ATP-dependent translocation of several fluorescently NBD (7-nitrobenz-2-oxa-1,3-diazole)-labelled phospholipid species) [Eckford 2010a]; ATP + H2O + Lipid A/in -> ADP + phosphate + Lipid A/out [Zou 2009, Schultz 2011a]; ATP + H2O + DMSO/in -> ADP + phosphate + DMSO/out [Doshi 2013a]; ATP + H2O + ethidium/in -> ADP + phosphate + ethidium/out [Doshi 2013a, Doshi 2013b]; ATP + H2O + Hoechst 33342 -> ADP + phosphate + Hoechst 33342/out [Doshi 2013a]; ATP + H2O + verapamil/in -> ADP + phosphate + verapamil/out [Doshi 2013a]; ATP + H2O + Hoechst 33342/in -> ADP + phosphate + Hoechst 33342/out [Doshi 2013b]; ATP + H2O + phosphoethanolamine[side 1] -> ADP + phosphate + phosphoethanolamine[side 2] (fluorescently NBD (7-nitrobenz-2-oxa-1,3-diazole)-labeled) [Eckford 2010b]; purified MsbA from Escherichia coli displays high ATPase activity, and binds to lipids and lipid-like molecules, including lipid A, with affinity in the low micromolar range. Purified MsbA is reconstituted into proteoliposomes of Escherichia coli lipid and shows ability to translocate 7-nitrobenz-2-oxa-1,3-diazole (NBD)-labeled lipid derivatives. In this system, the protein displays maximal lipid flippase activity of 7.7 nmol of lipid translocated per mg of protein over a 20 min period for an acyl chain-labeled phosphatidylethanolamine derivative. Lipid flippase activity requires ATP hydrolysis, and is dependent on the concentration of ATP and NBD-lipid. MsbA can accommodate lipids with bulky carbohydrate headgroups [Eckford 2010b]
Substrates and products in Escherichia coli: MsbA cannot efficiently transport a substrate lacking phosphorylation at the 4'-position of lipid A [Ho 2018]
Cofactors in Escherichia coli: ATP [Woebking 2008, Schultz 2011b, Zhou 1998, Doerrler 2002, Ghanei 2007b, Polissi 1996, Karow 1993, Ho 2018, Schultz 2017]; ATP (dependent on) [Eckford 2008]
Metals and ions in Escherichia coli: Mg2+ (required) [Syberg 2012, Schultz 2011b, Zhou 1998, Doerrler 2002, Ghanei 2007b, Polissi 1996, Karow 1993, Ho 2018, Schultz 2017]
Activators (+) in Escherichia coli: taxol (1.4fold stimulation of the wild-type enzyme, no stimulation of mutant S289A/S290A. Erythromycin resistance is conferred by wild-type or mutant MsbA, taxol is sufficient to reverse the erythromycin resistance of wild-type MsbA-expressing cells) [Woebking 2008]; Lipid (from Escherichia coli, about 1.4fold stimulation) [Eckford 2008]; lipid A (about 2fold stimulation of the ATPase activity of MsbA by its substrate) [Eckford 2008]; phosphocholine (2fold stimulation of MsbA) [Eckford 2008]; 3-deoxy-D-mannooctulosonic acid (Kdo)2-lipid A (increases the ATPase activity 4-5fold, with half-maximal stimulation at 0.021 mM Kdo2-lipid A, addition of Kdo2-lipid A increases the Vmax and decreases the Km. The stimulation is only seen with hexaacylated lipid A species and not with precursors, such as diacylated lipid X or tetraacylated lipid IVA) [Doerrler 2002]; hexaacylated lipid A (is an especially potent activator) [Doerrler 2002]; Phospholipids (stimulate the ATPase activity of the purified enzyme) [Doerrler 2002]
Inhibitors (-) in Escherichia coli: ethidium (antimitotic drug, vinblastine, directly competes with ethidium for binding to MsbA) [Woebking 2008]; Hoechst 33342 (complete inhibition of MsbA-mediated Hoechst33342 transport by 0.025 mM taxol, noncompetitive kinetics with Ki of 0.0066 mM, overview) [Woebking 2008]; vinblastine (antimitotic drug, vinblastine, directly competes with ethidium for binding to MsbA) [Woebking 2008]; AMP-PCP [Eckford 2008]; D-20133 (lipid-based drug, high affinity binding to MsbA) [Eckford 2008]; ilmofosine (lipid-based drug, high affinity binding to MsbA) [Eckford 2008]; leupeptin [Eckford 2008]; lipopolysaccharide (dependent on the origin) [Eckford 2008]; no inhibition by substrate lipid A also at high concentration, poor inhibition by verapamil, colchicine, and daunorubicine, poor inhibition by lipid-based drugs D-20133, and D-21266, along with LY335979 [Eckford 2008]; vanadate [Eckford 2008]; vinblastin [Eckford 2008]; vinblastine [Eckford 2008]; lipid A (translocation of NBD-phosphatidylethanolamine is inhibited by the presence of the putative physiological substrate lipid A, probably due to competition for flipping of 7-nitrobenz-2-oxa-1,3-diazole-labeled phosphoethanolamine (NBD-PE)) [Eckford 2010b]; vanadate (inhibitory effect of vanadate on the ATPase activity of MsbA) [Doerrler 2002]; (2E)-3-[1-cyclopropyl-7-[(1S)-1-(2,6-dichloro-3-fluorophenyl)ethoxy]naphthalen-2-yl]prop-2-enoic acid [Ho 2018]; (2E)-3-[6-[(1R)-1-(2,6-dichloro-3-fluorophenyl)ethoxy]quinolin-3-yl]prop-2-enoic acid [Ho 2018]; (2E)-3-[6-[(1S)-1-(2,6-dichloro-3-fluorophenyl)ethoxy]quinolin-3-yl]prop-2-enoic acid (a quinoline compound with potent activity on purified Escherichia coli MsbA) [Ho 2018]; (2E)-3-[6-[1-(2-chloro-6-cyclopropylphenyl)ethoxy]-4-cyclopropylquinolin-3-yl]prop-2-enoic acid (selective small-molecule antagonist with bactericidal activity and a dual-mode inhibitory mechanism. (2E)-3-[6-[1-(2-chloro-6-cyclopropylphenyl)ethoxy]-4-cyclopropylquinolin-3-yl]prop-2-enoic acid traps MsbA in an inward-facing, lipopolysaccharide-bound conformation by wedging into an architecturally conserved transmembrane pocket. (2E)-3-[6-[1-(2-chloro-6-cyclopropylphenyl)ethoxy]-4-cyclopropylquinolin-3-yl]prop-2-enoic acid gains access to MsbA through the bulk membrane. The 2-chloro-6 cyclopropylphenyl substituent of (2E)-3-[6-[1-(2-chloro-6-cyclopropylphenyl)ethoxy]-4-cyclopropylquinolin-3-yl]prop-2-enoic acid (A-ring) exhibits strong electron density and makes van der Waals interactions with side chains from transmembrane domains TM4 (L171, A175 and V178), TM5 (A259 and L263) and TM6 (M291 and L294). The quinoline core of (2E)-3-[6-[1-(2-chloro-6-cyclopropylphenyl)ethoxy]-4-cyclopropylquinolin-3-yl]prop-2-enoic acid (B-ring) is orthogonal to the plane of the phenyl substituent, where it is partially enclosed by residues from transmembrane domains TM4 (V178, S179 and I182), TM5 (A259) and TM6 (M295 and L298). A259 and M295 side chains contact the 4-cyclopropyl substitution of the quinoline core and delineate the inhibitor binding-pocket from the inner vestibule of MsbA. (2E)-3-[6-[1-(2-chloro-6-cyclopropylphenyl)ethoxy]-4-cyclopropylquinolin-3-yl]prop-2-enoic acid stabilizes a catalytically incompetent state of the transporter. The inhibitor may have broad relevance across the ABC transporter superfamily) [Ho 2018]
Inhibitors (-) in Escherichia coli: analysis of ABC transporter inhibition mechanism, small molecule inhibitor library screening, overview. (2E)-3-[6-[1-(2-chloro-6-cyclopropylphenyl)ethoxy]-4-cyclopropylquinolin-3-yl]prop-2-enoic acid traps MsbA in an inward-facing, lipopolysaccharide-bound conformation by wedging into an architecturally conserved transmembrane pocket. A second allosteric mechanism of antagonism occurs through structural and functional uncoupling of the nucleotide-binding domains [Ho 2018]
IC50 in Escherichia coli: 0.48 mM for leupeptin (pH 7.5, 37°C, recombinant His-tagged enzyme) [Eckford 2008]; 0.5 mM for vinblastin (above, pH 7.5, 37°C, recombinant His-tagged enzyme) [Eckford 2008]; 1.25 mM for AMP-PCP (pH 7.5, 37°C, recombinant His-tagged protein) [Eckford 2008]; 0.000005 mM for (2E)-3-[1-cyclopropyl-7-[(1S)-1-(2,6-dichloro-3-fluorophenyl)ethoxy]naphthalen-2-yl]prop-2-enoic acid (pH 7.5, 37°C, recombinant detagged enzyme) [Ho 2018]; 0.000018 mM for (2E)-3-[6-[1-(2-chloro-6-cyclopropylphenyl)ethoxy]-4-cyclopropylquinolin-3-yl]prop-2-enoic acid (pH 7.5, 37°C, recombinant detagged enzyme) [Ho 2018]
KM in Escherichia coli: lipid binding kinetics, overview [Eckford 2008]; 0.0064 mM for lipid A (pH 7.5, 37°C, recombinant His-tagged enzyme) [Eckford 2008]; 0.048-0.05 mM for lipopolysaccharide (pH 7.5, 37°C, recombinant His-tagged enzyme) [Eckford 2008]; 2 mM for ATP (pH 7.5, 37°C, recombinant His-tagged enzyme) [Eckford 2008]; 0.002 mM for ATP (pH 7.0, 37°C, mutant H537A) [Schultz 2011a]; 0.005 mM for ATP (pH 7.0, 37°C, mutant S423C/E506Q) [Schultz 2011a]; 0.005 mM for ATP (pH 7.0, 37°C, mutant S423C/H537A) [Schultz 2011a]; 0.012 mM for ATP (pH 7.0, 37°C, mutant E506Q) [Schultz 2011a]; 0.117 mM for ATP (pH 7.0, 37°C, wild-type) [Schultz 2011a]; 0.161 mM for ATP (pH 7.0, 37°C, mutant S423C) [Schultz 2011a]; 1.31 mM for ATP (in 50 mM HEPES (pH 7.5), 10 mM MgCl2, at 37°C) [Syberg 2012]; 0.379 mM for ATP (reconstituted purified recombinant His-tagged enzyme in liposomes prepared from Escherichia coli phospholipids, pH 7.5, 37°C, ATP hydrolysis in presence of 10 mM Mg2+ and 0.021 mM Kdo2-lipid A) [Doerrler 2002]; 0.878 mM for ATP (reconstituted purified recombinant His-tagged enzyme in liposomes prepared from Escherichia coli phospholipids, pH 7.5, 37°C, ATP hydrolysis in presence of 10 mM Mg2+) [Doerrler 2002]
Specific activity in Escherichia coli: 0.624 µmol/min/mg (unstimulated recombinant His6-tagged wild-type enzyme activity) [Woebking 2008]; 0.726 µmol/min/mg (recombinant His6-tagged mutant S289A/S290A in presence or absence of taxol) [Woebking 2008]; 0.835 µmol/min/mg (taxol stimulated recombinant His6-tagged wild-type enzyme activity) [Woebking 2008]; purified MsbA is reconstituted into proteoliposomes of Escherichia coli lipid. In this system, the protein displays maximal lipid flippase activity of 7.7 nmol of lipid translocated per mg of protein over a 20 min period for (7-nitrobenz-2-oxa-1,3-diazole)-phosphatidylethanolamine (16:0, 6:0) [Eckford 2010a]
Function in Escherichia coli: evolution (the MsbA protein is an essential ABC (ATP-binding-cassette) superfamily member in Gram-negative bacteria) [Eckford 2010b]; reconstitution of purified MsbA into proteoliposomes, method, overview [Eckford 2010b]; physiological function (the homodimeric ATP-dependent lipid translocase or flippase transports lipid A from the inner to the outer leaflet of the cytoplasmic membrane) [Eckford 2010b]; malfunction (accumulation of lipid A species in the inner membranes of htrB- cells when msbA and orfE are not expressed. The tetra-acylated lipid A precursors that accumulate in htrB mutants may not be transported as efficiently by MsbA as are penta- or hexaacylated lipid A species. LPS accumulates in the inner membranes of htrB-deficient mutants. Introduction of msbA and orfE on low copy plasmids partially restores translocation of LPS to the outer membrane at 42°C in htrB mutants. The Escherichia coli msbA gene also functions as a multicopy suppressor of htrB mutations) [Zhou 1998]; physiological function (MsbA is an essential ABC family transporter in lipid A and phospholipid biosynthesis, ATP-dependent transport of nascent core-lipid A molecules across the inner membrane by MsbA. The Escherichia coli msbA gene also functions as a multicopy suppressor of htrB mutations (temperature-sensitive growth of an Escherichia coli mutant lacking htrB and its suppression by extra copies of msbA). The HtrB-catalyzed transfer of laurate to lipid A may be necessary for efficient core-lipid A transport and MsbA and/or OrfE are components of the transport machinery) [Zhou 1998]; malfunction (depletion or loss of function of MsbA results in the accumulation of lipopolysaccharide and phospholipids in the inner membrane of Escherichia coli) [Doerrler 2002]; physiological function (Escherichia coli MsbA is a lipid-activated ATPase with a proposed role in phospholipid export) [Doerrler 2002]; evolution (enzyme MsbA encoded is a member of the ABC transporter family) [Ghanei 2007b]; metabolism (the enzyme is involved in the biosynthetic pathways of lipid A) [Ghanei 2007b]; physiological function (the enzyme is involved in the transport of lipid A-core, and not just lipid A, from the cytoplasmic side of the inner membrane to the periplasmic side. Expression of Escherichia coli MsbA but not Pseudomonas aeruginosa MsbA confers resistance to erythromycin in Pseudomonas aeruginosa, but gene msbA from Escherichia coli cannot cross complement the msbA merodiploid cells of Pseuomonas aeruginosa) [Ghanei 2007b]
Function in Escherichia coli: evolution (the msbA gene product belongs to the superfamily of ABC transporters, the ATP-binding cassette (ABC)-transporter superfamily, a universally conserved family of proteins characterized by a highly conserved ATP-binding domain) [Polissi 1996]; physiological function (the msbA gene expressed from a low-copy-number plasmid vector is able to suppress the temperature-sensitive growth phenotype of an Escherichia coli htrB null mutant as well as the accumulation of phospholipids. The msbA gene is essential for bacterial viability at all temperatures. Role for MsbA as a translocator of lipopolysaccharides or its precursors) [Polissi 1996]; physiological function (genes msbA and orfE, forming an operon, are essential for bacterial viability under all growth conditions tested. Gene msbA is a multicopy suppressor of gene htrB, overview. When cloned in vectors maintained at two to four copies per cell, the msbA gene complements most of the HtrB phenotypes, including the morphological alterations, the overproduction of phospholipids, and the lethality exhibited at non-permissive temperatures. Neither HtrB nor MsbB can fully substitute for MsbA function) [Karow 1993]; metabolism (the enzyme is involved in the lipid A biosynthesis. MsbA cannot efficiently transport a substrate lacking phosphorylation at the 4'-position of lipid A. This last essential step of lipid A biosynthesis is catalysed by LpxK, the two proteins are concatenated in some bacteria, suggesting tight coupling of their cellular activities) [Ho 2018]; inward facing structure of EcMsbA in complex with LPS, structure comparisons and molecular basis of active lipid transport, overview [Ho 2018]; physiological function (the movement of core-lipopolysaccharide across the inner membrane of Gram-negative bacteria is catalysed by an essential ATP-binding cassette transporter, MsbA, structure of LPS in complex with EcMsbA, overview) [Ho 2018]; structure comparisons and molecular basis of active lipid transport, overview [Schultz 2017]; physiological function (the movement of core-lipopolysaccharide across the inner membrane of Gram-negative bacteria is catalysed by an essential ATP-binding cassette transporter, MsbA. The ABC transporter MsbA flips the lipid to the outer leaflet of the inner membrane and the O-antigen is attached by WaaL to create LPS. LPS and the periplasmic protein, LptA (EC 2.7.8.43), are two essential components of Gram-negative bacteria. LPS (endotoxin) is asymmetrically distributed in the outer leaflet of the outer membrane of Gram-negative bacteria such as Escherichia coli and plays a role in the organism's natural defense in adverse environmental conditions. LptA is a member of the lipopolysaccharide transport protein (Lpt) family, which also includes LptC, LptDE, and LptBFG2, that functions to transport LPS through the periplasm to the outer leaflet of the outer membrane after MsbA flips LPS across the inner membrane) [Schultz 2017]
Localisation in Escherichia coli: membrane (orientation to the periplasmic side) [Woebking 2008]; inner membrane (enzyme structure with 6 transmembrane helices, overview) [Eckford 2008]; periplasm [Eckford 2008, Ho 2018]; cytoplasmic membrane [Syberg 2012]; membrane [Doshi 2013b, Xie 2015, Eckford 2010b]; inner membrane [Zhou 1998, Doerrler 2002, Ghanei 2007b]; inner membrane (an integral membrane protein) [Polissi 1996, Karow 1993]; inner membrane (an integral transmembrane protein) [Schultz 2017]
Variants in Escherichia coli: construction of point and deletion muitants, e.g. DELTAK382, change-in-specificity mutations colocalize in a major groove in each of the two wings of transmembrane helices, that point away from one another to ward the periplasm. Near the apex of the groove, the periplasmic side of transmembrane helice 6, TMH6, in both monomers contains a hot spot of change-in-specificity mutations and residues which, when replaced with cysteines in ABCB1, covalently interact with thiol-reactive drug analogues, drug-protein interaction analysis, overview [Woebking 2008]; S289A/S290A (site-directed mutagenesis, the mutant enzyme is not stimulated by taxol in contrast to the wild-type enzyme. The mutation does not alter the interaction of MsbA with Hoechst33342 but reduces the level of inhibition of MsbA-mediated Hoechst33342 transport by taxol. The mutant MsbA is affected in the binding and transport of ethidium) [Woebking 2008]; E506Q (mutation leads to dysfunctional protein, loss of cell viability. Mutant protein maintains its ability to bind ATP, but hydrolysis is severely inhibited. Hydrolysis does occur over time. Protein adopts a closed dimer conformation, indicating that events within the cell can induce a stable, closed conformation of the MsbA homodimer that does not reopen even in the absence of nucleotide) [Schultz 2011a]; H537A (mutation leads to dysfunctional protein, loss of cell viability. Mutant protein maintains its ability to bind ATP, but hydrolysis is severely inhibited. Hydrolysis does occur over time. Protein adopts a closed dimer conformation, indicating that events within the cell can induce a stable, closed conformation of the MsbA homodimer that does not reopen even in the absence of nucleotide) [Schultz 2011a]; S423C (mutant shows a Vmax similar to WT) [Schultz 2011a]; S423C/E506Q (significantly diminished rates of hydrolysis, about 4% of wild-type) [Schultz 2011a]; S423C/H537A (significantly diminished rates of hydrolysis, about 4% of wild-type) [Schultz 2011a]; A281C (the mutant displays a reduction in ATP-dependent Hoechst 33342 export activity) [Doshi 2013b]; E208A (the mutant shows greatly reduced activity compared to the wild type enzyme) [Doshi 2013b]; E208A/A281C (the mutant displays a strong reduction in ATP-dependent Hoechst 33342 export activity) [Doshi 2013b]; E208A/K212A (the mutant shows greatly reduced activity compared to the wild type enzyme) [Doshi 2013b]; E208Q (the mutant shows 44.4% of wild type activity) [Doshi 2013b]
Variants in Escherichia coli: K212A (the mutant shows greatly reduced activity compared to the wild type enzyme) [Doshi 2013b]; A270T (site-directed mutagenesis, the mutation causes the protein to become inactive at high temperatures) [Schultz 2011b]; D512G (random mutagenesis, the mutant is able to hydrolyze ATP 3fold faster than the wild-type enzyme) [Schultz 2011b]; I385C (site-directed mutagenesis of the spin-labeled reporter site) [Schultz 2011b]; I385C/D512G (site-directed mutagenesis, the additional mutation of the spin-labeled reporter site causes slight changes upon MgATP/Vi binding) [Schultz 2011b]; I385C/L511P (site-directed mutagenesis, the additional mutation of the spin-labeled reporter site causes changes upon MgATP/Vi binding) [Schultz 2011b]; L504C (site-directed mutagenesis of the spin-labeled reporter site) [Schultz 2011b]; L504C/D512G (site-directed mutagenesis, the additional mutation of the spin-labeled reporter site causes changes upon MgATP/Vi binding, the mutant exhibits a general broadening of the spectrum) [Schultz 2011b]; L504C/L511P (site-directed mutagenesis, the additional mutation of the spin-labeled reporter site causes changes upon MgATP/Vi binding) [Schultz 2011b]; L511P (random mutagenesis, the mutant is able to bind ATP at near-wild-type levels but is unable to maintain cell viability in an in vivo growth assay, it is dysfunctional at some point after ATP binding. The L511P mutation prevents effective ATP hydrolysis, only small amounts of ATP are hydrolyzed) [Schultz 2011b]; mutant phenotypes, overview [Schultz 2011b]; Q485C (site-directed mutagenesis of the spin-labeled reporter site) [Schultz 2011b]; Q485C/D512G (site-directed mutagenesis, the additional mutation of the spin-labeled reporter site causes changes upon MgATP/Vi binding) [Schultz 2011b]; Q485C/L511P (site-directed mutagenesis, the additional mutation of the spin-labeled reporter site causes changes upon MgATP/Vi binding) [Schultz 2011b]; S380C (site-directed mutagenesis of the spin-labeled reporter site) [Schultz 2011b]; S380C/D512G (site-directed mutagenesis, the additional mutation of the spin-labeled reporter site causes changes upon MgATP/Vi binding and exhibits an additional shift (approximately 30%) toward the immobilized population) [Schultz 2011b]; S380C/L511P (site-directed mutagenesis, the additional mutation of the spin-labeled reporter site causes changes upon MgATP/Vi binding) [Schultz 2011b]; S423C (site-directed mutagenesis of the spin-labeled reporter site) [Schultz 2011b]
Variants in Escherichia coli: S423C/D512G (site-directed mutagenesis, the additional mutation of the spin-labeled reporter site causes slight changes upon MgATP/Vi binding) [Schultz 2011b]; S423C/L511P (site-directed mutagenesis, the additional mutation of the spin-labeled reporter site causes changes upon MgATP/Vi binding) [Schultz 2011b]; S482C (site-directed mutagenesis of the spin-labeled reporter site) [Schultz 2011b]; S482C/D512G (site-directed mutagenesis, the additional mutation of the spin-labeled reporter site causes changes upon MgATP/Vi binding) [Schultz 2011b]; S482C/L511P (site-directed mutagenesis, the additional mutation of the spin-labeled reporter site causes changes upon MgATP/Vi binding) [Schultz 2011b]; T541C (site-directed mutagenesis of the spin-labeled reporter site) [Schultz 2011b]; T541C/D512G (site-directed mutagenesis, the additional mutation of the spin-labeled reporter site causes changes upon MgATP/Vi binding) [Schultz 2011b]; T541C/L511P (site-directed mutagenesis, the additional mutation of the spin-labeled reporter site causes changes upon MgATP/Vi binding) [Schultz 2011b]; V426C (site-directed mutagenesis of the spin-labeled reporter site) [Schultz 2011b]; V426C/D512G (site-directed mutagenesis, the additional mutation of the spin-labeled reporter site causes changes upon MgATP/Vi binding) [Schultz 2011b]; V426C/L511P (site-directed mutagenesis, the additional mutation of the spin-labeled reporter site causes changes upon MgATP/Vi binding, the mutant shows a more immobile spectrum in the presence of MgATP) [Schultz 2011b]; V534C (site-directed mutagenesis of the spin-labeled reporter site) [Schultz 2011b]; V534C/D512G (site-directed mutagenesis, the additional mutation of the spin-labeled reporter site causes slight changes upon MgATP/Vi binding) [Schultz 2011b]; V534C/L511P (site-directed mutagenesis, the additional mutation of the spin-labeled reporter site causes changes upon MgATP/Vi binding) [Schultz 2011b]; A270T (site-directed mutagenesis, temperature-sensitive MsbA allele, the mutation renders cells temperature-sensitive for growth and lipid export, the mutant displays ATPase activity similar to that of the wild-type protein at 30°C but is significantly reduced at 42°C) [Doerrler 2002]; D510G (random mutagenesis, the mutant cannot support Escherichia coli growth, but it retains the ability to bind ATP in vitro) [Polissi 1996]; I517V (random mutagenesis, the MsbA mutant protein is still partly functional due to the fact that an Ile to Val change is a fairly conservative substitution, or because in the MDR proteins a Val residue is present at this position) [Polissi 1996]
Variants in Escherichia coli: L509P (random mutagenesis, the mutant cannot support Escherichia coli growth, but it retains the ability to bind ATP in vitro) [Polissi 1996]; random PCR mutagenesis of gene msbA resulting in six independent mutants, four of which result in single-amino-acid substitutions in non-conserved residues, the temperature-sensitive mutants are able to support cell growth at 30°C but not at 43°C. The remaining two mutants behave as recessive lethals, the mutations result in single-amino-acid substitutions in Walker motif B, one of the two highly conserved regions of the ATP-binding domain. The latter two mutants cannot support Escherichia coli growth, but they both retain the ability to bind ATP in vitro. N-acetyl [3H]-glucosamine, a precursor of Iipopolysaccharides, accumulates at the non-permissive temperature in the inner membrane of either htrB null or msbA conditional lethal strains. Translocation of the precursor to the outer membrane is restored by transformation with a plasmid containing the wild-type msbA gene. The Ts- phenotype exhibited at 43°C can be suppressed by supplementing the medium with 10 mM Mg2+ or Ca2+ [Polissi 1996]; generation of an Escherichia coli msbA insertion knockout mutant. The mutation has a deleterious effect on bacterial growth or viability. The insertion mutation affects the expression of both genes, msbA and orfE, overview [Karow 1993]; overexpression of msbA suppresses mutations in the htrB lipid A acyltransferase, as MsbA can transport the tetra-acylated LPS produced in htrB mutants, albeit inefficiently [Ho 2018]
Subunits in Escherichia coli: homodimer (structure modelling) [Woebking 2008]; homodimer (enzyme structure, modelling) [Eckford 2008]; homodimer (2 * 65000, SDS-PAGE) [Syberg 2012]; homodimer (2 * about 50000, SDS-PAGE) [Doshi 2013a]; homodimer (2 * 56000, SDS-PAGE) [Doshi 2013b]; homodimer [Xie 2015, Eckford 2010b]; homodimer (the MsbA homodimer is comprised of two identical monomers, each with a cytosolic nucleotide binding domain (NBD) and a transmembrane domain (TMD)) [Schultz 2011b]; homodimer (structure at 4.5 A resolution) [Doerrler 2002]; x * 64460, sequence calculation [Karow 1993]
Molecular weight in Escherichia coli: 65000 Da (2 * 65000, SDS-PAGE) [Syberg 2012]; 56000 Da (2 * 56000, SDS-PAGE) [Doshi 2013b]
pH optimum in Escherichia coli: 8 (assay at) [Woebking 2008]; 7.5 (assay at) [Eckford 2008, Eckford 2010b, Doerrler 2002, Ghanei 2007b, Ho 2018]; 7 (assay at) [Schultz 2011b]
Temperature optimum in Escherichia coli: 30 °C (assay at) [Woebking 2008]; 37 °C (assay at) [Eckford 2008, Eckford 2010a, Zou 2009, Eckford 2010b, Schultz 2011b, Doerrler 2002, Ghanei 2007b, Ho 2018]

References:
[Woebking 2008] Woebking, B.; Velamakanni, S.; Federici, L.; Seeger, M.A.; Murakami, S.; van Veen, H.W. Functional role of transmembrane helix 6 in drug binding and transport by the ABC transporter MsbA (2008), Biochemistry, 47, 10904-10914.
[Eckford 2008] Eckford, P.D.; Sharom, F.J. Functional characterization of Escherichia coli MsbA: interaction with nucleotides and substrates (2008), J. Biol. Chem., 283, 12840-12850.
[Eckford 2010a] Eckford, P.D.; Sharom, F.J. The reconstituted Escherichia coli MsbA protein displays lipid flippase activity (2010), Biochem. J., 429, 195-203.
[Zou 2009] Zou, P.; McHaourab, H.S. Alternating access of the putative substrate-binding chamber in the ABC transporter MsbA (2009), J. Mol. Biol., 393, 574-585.
[Schultz 2011a] Schultz, K.; Merten, J.; Klug, C. Characterization of the E506Q and H537A dysfunctional mutants in the E. coli abc transporter MsbA (2011), Biochemistry, 50, 3599-3608.
[Weng 2010] Weng, J.; Fan, K.; Wang, W. The conformational transition pathway of ATP binding cassette transporter MsbA revealed by atomistic simulations (2010), J. Biol. Chem., 285, 3053-3063.
[Syberg 2012] Syberg, F.; Suveyzdis, Y.; Koetting, C.; Gerwert, K.; Hofmann, E. Time-resolved Fourier transform infrared spectroscopy of the nucleotide-binding domain from the ATP-binding cassette transporter MsbA: ATP hydrolysis is the rate-limiting step in the catalytic cycle (2012), J. Biol. Chem., 287, 23923-23931.
[Doshi 2013a] Doshi, R.; Van Veen, H. Substrate binding stabilizes a pre-translocation intermediate in the ATP-binding cassette transport protein MsbA (2013), J. Biol. Chem., 288, 21638-21647.
[Doshi 2013b] Doshi, R.; Ali, A.; Shi, W.; Freeman, E.V.; Fagg, L.A.; van Veen, H.W. Molecular disruption of the power stroke in the ATP-binding cassette transport protein MsbA (2013), J. Biol. Chem., 288, 6801-6813.
[Xie 2015] Xie, X.; Li, C.; Yang, Y.; Jin, L.; Tan, J.; Zhang, X.; Su, J.; Wang, C. Allosteric transitions of ATP-binding cassette transporter MsbA studied by the adaptive anisotropic network model (2015), Proteins Struct. Funct. Bioinform., 83, 1643-1653.
[Eckford 2010b] Eckford, P.D.; Sharom, F.J. The reconstituted Escherichia coli MsbA protein displays lipid flippase activity (2010), Biochem. J., 429, 195-203 .
[Schultz 2011b] Schultz, K.; Merten, J.; Klug, C. Effects of the L511P and D512G mutations on the Escherichia coli ABC transporter MsbA (2011), Biochemistry, 50, 2594-2602 .
[Zhou 1998] Zhou, Z.; White, K.; Polissi, A.; Georgopoulos, C.; Raetz, C. Function of Escherichia coli MsbA, an essential ABC family transporter, in lipid A and phospholipid biosynthesis (1998), J. Biol. Chem., 273, 12466-12475 .
[Doerrler 2002] Doerrler, W.T.; Raetz, C.R. ATPase activity of the MsbA lipid flippase of Escherichia coli (2002), J. Biol. Chem., 277, 36697-36705 .
[Ghanei 2007b] Ghanei, H.; Abeyrathne, P.; Lam, J. Biochemical characterization of MsbA from Pseudomonas aeruginosa (2007), J. Biol. Chem., 282, 26939-26947 .
[Polissi 1996] Polissi, A.; Georgopoulos, C. Mutational analysis and properties of the msbA gene of Escherichia coli, coding for an essential ABC family transporter (1996), Mol. Microbiol., 20, 1221-1233 .
[Karow 1993] Karow, M.; Georgopoulos, C. The essential Escherichia coli msbA gene, a multicopy suppressor of null mutations in the htrB gene, is related to the universally conserved family of ATP-dependent translocators (1993), Mol. Microbiol., 7, 69-79 .
[Ho 2018] Ho, H.; Miu, A.; Alexander, M.K.; Garcia, N.K.; Oh, A.; Zilberleyb, I.; Reichelt, M.; Austin, C.D.; Tam, C.; Shriver, S.; Hu, H.; Labadie, S.S.; Liang, J.; Wang, L.; Wang, J.; Lu, Y.; Purkey, H.E.; Quinn, J.; Franke, Y.; Clark, K.; Beresini, M.H.; Tan, M.W.; Sellers, B.D.; Maurer, T.; Koehler, M.F.T.; Wecksler, A.T. Structural basis for dual-mode inhibition of the ABC transporter MsbA (2018), Nature, 557, 196-201 .
[Schultz 2017] Schultz, K.M.; Lundquist, T.J.; Klug, C.S. Lipopolysaccharide binding to the periplasmic protein LptA (2017), Protein Sci., 26, 1517-1523 .